Organism: Burkholderia lata (strain ATCC 17760 / DSM 23089 / LMG 22485 / NCIMB 9086 / R18194 / 383)

Sub-pathway: pyridoxal 5'-phosphate from pyridoxal
Step 1 of 1: Pyridoxal kinase PdxY, gene pdxY (Bcep18194_A4279), UniProt Q39I40, EC 2.7.1.35
  pyridoxal + ATP = pyridoxal 5'-phosphate + ADP + H(+) [RHEA:10224]
  Cofactors: Mg(2+)
  Evidence for the pathway: by sequence model

Sub-pathway: pyridoxal 5'-phosphate from pyridoxamine 5'-phosphate
Step 1 of 1: Pyridoxine/pyridoxamine 5'-phosphate oxidase, gene pdxH (Bcep18194_A5900), UniProt Q39DH2, EC 1.4.3.5
  pyridoxamine 5'-phosphate + O2 + H2O = pyridoxal 5'-phosphate + H2O2 + NH4(+) [RHEA:15817]
  pyridoxine 5'-phosphate + O2 = pyridoxal 5'-phosphate + H2O2 [RHEA:15149]
  Cofactors: FMN
  Evidence for the pathway: by sequence model

Sub-pathway: pyridoxal 5'-phosphate from pyridoxine 5'-phosphate
Step 1 of 1: Pyridoxine/pyridoxamine 5'-phosphate oxidase, gene pdxH (Bcep18194_A5900), UniProt Q39DH2, EC 1.4.3.5
  pyridoxamine 5'-phosphate + O2 + H2O = pyridoxal 5'-phosphate + H2O2 + NH4(+) [RHEA:15817]
  pyridoxine 5'-phosphate + O2 = pyridoxal 5'-phosphate + H2O2 [RHEA:15149]
  Cofactors: FMN
  Function: Catalyzes the oxidation of either pyridoxine 5'-phosphate (PNP) or pyridoxamine 5'-phosphate (PMP) into pyridoxal 5'-phosphate (PLP).
  Evidence for the pathway: by sequence model

Pathway: pyridoxal 5'-phosphate salvage (cofactor metabolism) in Burkholderia lata (strain ATCC 17760 / DSM 23089 / LMG 22485 / NCIMB 9086 / R18194 / 383).
